a holo PCP2 domain within [HctE NRPS] (cpd48756) in ModelSEED biochemistry

formula C14H26N3O8PR2S, charge 0; SMILES *[NH2+][C@@H](COP(=O)([O-])OCC(C)(C)[C@@H](O)C(=O)NCCC(=O)NCCS)C(*)=O

MetaCyc HctE-PCP2-Domain

Formed in:
- NADP + an L-cysteinyl-[PCP2 domain within HctF NRPS] + hectochlorin intermediate-[HctF NRPS] 1 <=> H2O + NADPH + 2 H+ + a holo PCP2 domain within [HctE NRPS] + hectochlorin intermediate-[HctF NRPS] 2 (rxn57862)
- 2,3-dihydroxy-3-methylbutanoyl-[PCP1 domain within HctF NRPS] + hectochlorin intermediate-[HctE NRPS] <=> a holo PCP2 domain within [HctE NRPS] + hectochlorin intermediate-[HctF NRPS] 1 (rxn58140)
Consumed in:
- ATP + L-Cysteine + a holo PCP2 domain within [HctE NRPS] <=> PPi + AMP + an L-cysteinyl-[PCP2 domain within HctE NRPS] (rxn58279)